PI3K/AKT pathway is related to chemotherapy, CDK4/6 and PARP inhibitor resistance
Activation of PI3K/AKT/mTOR Pathway Causes Drug Resistance in Breast Cancer. Chao Dong, et al. Front Pharmacol. 2021;12:628690. PMC8005514, F4

PI3K/AKT pathway is related to chemotherapy, CDK4/6 and PARP inhibitor resistance. 1) ABC transporters, including BCRP and P-gp, enhance the efflux of chemotherapeutic drugs and cause chemoresistance. PI3K/AKT promotes BCRP transcription via the KEAP1-Nrf2 axis and NF-κB pathway and induces P-gp expression with an uncharacterized mechanism. Subsequently, drug outflow is increased through ABC transporters, which ultimately results in resistance to chemotherapy in breast cancer. ABC: ATP-binding cassette; KEAP1: Kelch-like ECH-associated protein 1; Nrf2: nuclear factorerythroid-derived 2. 2) The CDK4/6 complex promotes Rb phosphorylation and dissociates Rb from E2F transcription factors, thus promoting cell cycle G1-S phase progression and cell survival. CDK4/CDK6 inhibitors can block this process and inhibit tumor cell proliferation. However, CDK4/CDK6 inhibition therapy leads to PI3K/AKT pathway activation via phosphorylation of AKT at the S477/T479 site by PDK1. Additionally, activated AKT can also upregulate cyclin D expression by inhibiting GSK3 phosphorylation. As a result, breast cancer cells gradually become resistant to CDK4/CDK6 inhibitors. CDK4/CDK6: Cyclin D/cyclin-dependent kinase 4/6; Rb: retinoblastoma protein. 3) PARP is activated by DNA damage and catalyzes the covalent coupling of branched chains of ADP-ribose units, thus promoting DNA repair and maintaining genomic stability. In BRCA-mutated cells, double-strand broken DNA is unable to be repaired via homologous recombination; such cells fail to repair and ultimately exhibit synthetic lethality in the presence of DNA damage and PARP inhibitors. Suppression of PARP1 activity induces AKT and its downstream target GSK3β phosphorylation via Src and facilitates cytoplasmic translocation of the pATM-NEMO complex and thereby forms a cytoprotective signalosome, both of which contribute to mitochondrial protection under oxidative stress conditions and lead to acquired resistance to PARP inhibitors. PARP: Poly (ADP-ribose) polymerases; SSB: Single-strand break; DSB: Double-strand break.

Text mining of the figure suggests these Homo sapiens genes: SSB, GSK3B, MTOR, PTEN, SRC, KEAP1, CDK4, CDK6, AIR
